GARP family transcription factor, ARR-B subfamily
KEGG ortholog K14491
Symbol: ARR-B

Pathways
  Plant hormone signal transduction (map04075)

Functional classification
  KEGG Orthology (KO) > Brite Hierarchies > Protein families: genetic information processing > Transcription factors
  Transcription factors > Eukaryotic type > Helix-turn-helix > Tryptophan clusters Myb, Myb-like factors

Genes in model organisms
  Arabidopsis thaliana (thale cress): RR19, ARR11, APRR6, RR14, RR12, RR13, RR1, RR20, RR2, RR10, RR21, APRR4, RR18
  Oryza sativa japonica (Japanese rice): OsRRA16, 107276289, 4325022, ORR4, ORR3, ORR1, ORR2, ORR5

Cross-references
  GO: 0000156

References
  To JP et al. Type-A Arabidopsis response regulators are partially redundant negative regulators of cytokinin signaling. Plant Cell 16:658-71 (2004) doi:10.1105/tpc.018978
  Mason MG et al. Multiple type-B response regulators mediate cytokinin signal transduction in Arabidopsis. Plant Cell 17:3007-18 (2005) doi:10.1105/tpc.105.035451
  Ohama N and Yanagisawa S. Role of GARP family transcription factors in the regulatory network for nitrogen and phosphorus acquisition. J Plant Res 137:331-341 (2024) doi:10.1007/s10265-023-01513-0
